# toll-like receptor 12
KEGG ortholog K18807
Symbol: TLR12

Functional classification
  KEGG Orthology (KO) > Brite Hierarchies > Protein families: signaling and cellular processes > Pattern recognition receptors
  Pattern recognition receptors > Membrane-bound pattern recognition receptors > Toll-like receptors

Genes in model organisms
  Mus musculus (house mouse): Tlr12
  Rattus norvegicus (rat): Tlr12

References
  Koblansky AA et al. Recognition of profilin by Toll-like receptor 12 is critical for host resistance to Toxoplasma gondii. Immunity 38:119-30 (2013) doi:10.1016/j.immuni.2012.09.016
